Organism: Arabidopsis thaliana (Mouse-ear cress)

Member: 4-hydroxyphenylpyruvate dioxygenase, gene HPD (At1g06570), UniProt P93836, EC 1.13.11.27
  3-(4-hydroxyphenyl)pyruvate + O2 => homogentisate + CO2 [RHEA:16189] PMID:15301540
  Cofactors: Fe cation
  Location: Cytoplasm
  Function: Catalyzes the conversion of 4-hydroxyphenylpyruvic acid to homogentisic acid, one of the steps in tyrosine catabolism.

Pathway: prenylquinone biosynthesis (cofactor biosynthesis) in Arabidopsis thaliana (Mouse-ear cress).
